Caption: Schematic illustration of the mechanism by which lncRNA-CR11538 facilitates immune homeostasis recovery. Left diagram: In the early stage of immune response, Gram-positive bacteria activate Toll signaling pathway and promote Dif/Dorsal entering the nucleus to enhance AMP transcriptions, thereby eliminating pathogens. Right diagram: In the late stage of immune response, redundant AMPs increase the expression of lncRNA-CR11538, which acts as a Dif/Dorsal decoy to sequester them away from AMP promoters and inhibits the transcriptions of AMPs to restore immune homeostasis.
Paper: LncRNA-CR11538 Decoys Dif/Dorsal to Reduce Antimicrobial Peptide Products for Restoring Drosophila Toll Immunity Homeostasis. Hongjian Zhou, et al. Int J Mol Sci. 2021 Sep;22(18):10117. PMC8468853, F7
Pathway figure: LncRNA-CR11538 Decoys Dif/Dorsal to Reduce Antimicrobial Peptide Products for Restoring Drosophila Toll Immunity Homeostasis
